transcriptional regulator MraZ
KEGG ortholog K03925
Symbol: mraZ

[Functional classification]
* KEGG Orthology (KO) > Brite Hierarchies > Protein families: genetic information processing > Transcription factors
* Transcription factors > Prokaryotic type > Other transcription factors > Others

[Genes in model organisms]
* Escherichia coli K-12 MG1655: mraZ
* Bacillus subtilis subsp. subtilis 168: yllB
* Mycobacterium tuberculosis H37Rv: Rv2166c
* Pseudomonas aeruginosa PAO1: PA4421

[Cross-references]
* COG: COG2001

[References]
* Eraso JM et al. The highly conserved MraZ protein is a transcriptional regulator in Escherichia coli. J Bacteriol 196:2053-66 (2014) PMID:24659771
